Caption: Schematic Representation of the Cholesterol Synthetic Pathway in Animal Cells. Reactions that require molecular oxygen are indicated, and specific inhibitors of various enzymes in the pathway are highlighted in red.
Paper: Feedback Regulation of Cholesterol Synthesis. Russell A. DeBose-Boyd. Cell Res. ;18(6):609-621. PMC2742364, Figure 1
Pathway figure: Schematic Representation of the Cholesterol Synthetic Pathway in Animal Cells
